ILK: pathway-derived functional interactions
Reactome functional interaction network. Organism: Homo sapiens.

ILK acts on [activation, same complex, shared input] PARVA.
ILK acts on [activation] ARHGEF6, AURKA, CKAP5, CREB1, CTNNB1, FOS, GSK3B, IQGAP1, JUN, MYL9, NACA, PARP1, PPP1R12A, PPP1R14A, PPP1R14B, PPP1R14C, RAC1, TACC3.
ILK is acted on by [activation] ILKAP, ITGAV, ITGB3, RUVBL1, RUVBL2, VTN, XPO1.
ILK is functionally linked, without direction, to [activation, inhibition] AKT1.
ILK is functionally linked, without direction, to [same complex, same reaction, shared input] LIMS1.
ILK is functionally linked, without direction, to [same complex, shared input] ACTN1, ARHGEF7, ELMO2, GIT2, ITGB1, LIMS2, NCK2, PARVB, PARVG, PXN, RHOG, RICTOR, TNS1, ZYX.
ILK is functionally linked, without direction, to [shared input] CDC37, HSP90AA1.